C1orf74
Organism: Homo sapiens
Identifier: Q96LT6
Protein name: UPF0739 protein C1orf74

Regulation collected from pathway and interaction resources:
- FOXP3 (Forkhead box protein P3) regulates transcription of C1orf74 [HTRIdb; PMID 20554955]
- STAT6 (Signal transducer and activator of transcription 6) regulates transcription of C1orf74 [PAZAR; PMID 21828071]

Intercellular roles and location: intracellular